Possible Homo sapiens genes, matched automatically to the figure's text: KCNE3, CFTR, KCNQ1

Caption: (1) In colonocytes, Cl− secretion is regulated by the concerted action of different apical and basolateral membrane ion channels and transporters, which promote vectorial apical fluid secretion. (2) E2, acting via a membrane-associated ERα receptor, rapidly activates a signalling pathway involving the phosphorylation of PKCδ and AMPK. AMPK in turn activates Nedd4.2, which then binds and ubiquitinylates KCNQ1 to cause its internalization. 17β-oestradiol, via PKCδ, induces the dissociation between KCNQ1 and KCNE3 to reduce channel conductance. (3) The ubiquitinylated KCNQ1 is internalized through a clathrin-mediated mechanism. (4) The combined effect of KCNQ1:KCNE3 dissociation and retrieval of KCNQ1 from the plasma membrane reduces the electrical driving force for apical Cl− secretion by the inhibition of basolateral K+ recycling. The inhibition of Cl− secretion leads to a decrease in fluid secretion. (5) KCNQ1 internalization is mediated by Rab5; the channel is accumulated in early endosomes (EEs). (6) A subset of KCNQ1 channels is subjected to a fast recycling via Rab4. (7) Another pool of endocytosed KCNQ1 is sequestered into recycling endosomes (REs) and finally recycled back to the plasma membrane via Rab11. This complex recycling mechanism allows the cell to finely tune Cl− secretion via modulation of the KCNQ1 surface abundance. CCV, Clathrin coated vesicles; CME, clathrin mediated endocytosis; CFTR, Cystic fibrosis transmembrane conductance regulator; NKCC1, Na-K-Cl Cotransporter 1; mER, membrane-associated oestrogen receptor; Nedd4.2, neural precursor cell-expressed developmentally downregulated protein 4.2.
Paper: Oestrogen promotes KCNQ1 potassium channel endocytosis and postendocytic trafficking in colonic epithelium. Raphael Rapetti-Mauss, et al. J Physiol. 2013 Jun 1;591(Pt 11):2813-2831. PMC3690688, Figure 8
Pathway figure: Oestrogen promotes KCNQ1 potassium channel endocytosis and postendocytic trafficking in colonic epithelium
